RUNX1 regulates transcription of genes involved in WNT signaling

Organism: Homo sapiens
Source: Reactome R-HSA-8939256; GO: regulation of Wnt signaling pathway (GO:0030111)

The RUNX1:CBFB complex directly regulates transcription of at least two components of WNT signaling. In association with its co-factor FOXP3, the RUNX1:CBFB complex stimulates transcription of the RSPO3 gene, encoding a WNT ligand that is implicated as a breast cancer oncogene (Recouvreux et al. 2016). In association with the activated estrogen receptor alpha (ESR1), the RUNX1:CBFB complex stimulates the expression of AXIN1, which functions as a regulator of WNT signaling (Stender et al. 2010).
References, PMID: 20547749, 26735887

Part of: Transcriptional regulation by RUNX1

Steps (the source gives no order; links and order are inferred where one step's product is used by another):

Step 1: RUNX1 and FOXP3 bind the RSPO3 gene promoter
RUNX1:CBFB:FOXP3 + RSPO3 gene → RUNX1:CBFB:FOXP3:RSPO3 gene
Compartment: nucleoplasm
The complex of the RUNX1:CBFB heterodimer and FOXP3 binds the promoter of the RSPO3 gene, which encodes a WNT ligand (Recouvreux et al. 2016).
Where:
  RUNX1:CBFB:FOXP3 = complex of FOXP3, RUNX1:CBFB
  RUNX1:CBFB = complex of RUNX1, CBFB
  RUNX1:CBFB:FOXP3:RSPO3 gene = complex of RUNX1:CBFB:FOXP3, RSPO3 gene
References, PMID: 26735887
Leads to: step 2

Step 2: RUNX1 and FOXP3 stimulate the RSPO3 gene expression
RSPO3 gene [nucleoplasm] → RSPO3 [extracellular region]
Activators (+): RUNX1:CBFB:FOXP3:RSPO3 gene [nucleoplasm] (active unit: RUNX1:CBFB:FOXP3)
Binding of the RUNX1:CBFB complex and FOXP3 to the promoter of the RSPO3 gene stimulates RSPO3 transcription. RSPO3 functions as a WNT ligand and is a known breast cancer oncogene (Recouvreux et al. 2016).
References, PMID: 26735887

Step 3: RUNX1 and ESR1 bind the AXIN1 gene
RUNX1:CBFB:ESR1:estrogen + AXIN1 gene → RUNX1:CBFB:ESR1:estrogen:AXIN1 gene
Compartment: nucleoplasm
RUNX1 and ESR1, which are known to form a complex (Stender et al. 2010), cooperatively bind to adjacent Runx binding sites and estrogen response elements, respectively, in the second intron of the AXIN1 gene (Chimge et al. 2016).
Where:
  RUNX1:CBFB:ESR1:estrogen = complex of ESR1 dimer:ESTG, RUNX1:CBFB
  ESR1 dimer:ESTG = complex of ESR1 homodimer, 2 ESTG
  ESR1 homodimer = complex of 2 ESR1
  ESTG = estrogen
  RUNX1:CBFB:ESR1:estrogen:AXIN1 gene = complex of RUNX1:CBFB:ESR1:estrogen, AXIN1 gene
References, PMID: 20547749, 26916619
Follows, from another pathway: RUNX1 binds ESR1 (in Estrogen-dependent gene expression)
Leads to: step 4

Step 4: AXIN1 gene expression is inhibited by ESR1 and stimulated by RUNX1
AXIN1 gene [nucleoplasm] → AXIN1 [cytosol]
Activators (+): RUNX1:CBFB:ESR1:estrogen:AXIN1 gene [nucleoplasm] (active unit: RUNX1:CBFB)
Negative regulators: ESR1:estrogen:AXIN1 gene [nucleoplasm] (active unit: ESR1 dimer:ESTG)
Transciption of the AXIN1 gene, which encodes a component of the beta-catenin (CTNNB1) destruction complex, is inhibited by binding of the activated estrogen receptor alpha (ESR1) to estrogen response elements in the second intron of AXIN1 (Chimge et al. 2016).
The AXIN1 gene expression is stimulated by cooperative binding of RUNX1 and estrogen receptor alpha (ESR1) to adjacent RUNX1 binding sites and estrogen response elements in the second intron of AXIN1 (Chimge et al. 2016).
Where:
  ESR1:estrogen:AXIN1 gene = complex of ESR1 dimer:ESTG, AXIN1 gene
References, PMID: 26916619
Follows, from another pathway: ESR1 binds the AXIN1 gene (in Estrogen-dependent gene expression)

Participating genes (6): AXIN1, CBFB, ESR1, FOXP3, RSPO3, RUNX1